A mathematical model (Homo sapiens)

Compartments: system (size 1) GO:0005623

Species
- Monomer clock proteins (PER): symbol CP; UniProt O15516 CLOCK
- Dimer form of clock proteins (PER/PER): symbol CP2; UniProt O15516 CLOCK
- Messenger RNA of the clock proteins (Per mRNA): symbol M; KEGG C00046; CHEBI:33699
- Transcription factor (BMAL1/CLK): symbol TF; UniProt O00327 BMAL1; UniProt P49759 CLK1

Reactions
1. r1: (nothing) => Messenger RNA of the clock proteins (Per mRNA)
   rate = system * function_4_r1
2. r10: (nothing) => Transcription factor (BMAL1/CLK) + Dimer form of clock proteins (PER/PER)
   rate = system * kicd * IC
3. r11: Dimer form of clock proteins (PER/PER) => (nothing)
   rate = system * kcp2d * CP2
4. r12: Transcription factor (BMAL1/CLK) + Dimer form of clock proteins (PER/PER) => (nothing)
   rate = system * kica * CP2 * TF
5. r13: Dimer form of clock proteins (PER/PER) => (nothing)
   modifier: Monomer clock proteins (PER)
   rate = system * function_4_r13
6. r14: Dimer form of clock proteins (PER/PER) => (nothing)
   rate = system * chk2 * CP2
7. r15: (nothing) => Transcription factor (BMAL1/CLK)
   rate = system * kcp2d * IC
8. r16: (nothing) => Transcription factor (BMAL1/CLK)
   rate = system * chk2c * IC
9. r17: (nothing) => Transcription factor (BMAL1/CLK)
   modifiers: Monomer clock proteins (PER), Dimer form of clock proteins (PER/PER)
   rate = system * function_4_r17
10. r2: (nothing) => Messenger RNA of the clock proteins (Per mRNA)
   modifier: Transcription factor (BMAL1/CLK) (raises the rate)
   rate = system * function_4_r2
11. r3: Messenger RNA of the clock proteins (Per mRNA) => (nothing)
   rate = system * kmd * M
12. r4: (nothing) => Monomer clock proteins (PER)
   modifier: Messenger RNA of the clock proteins (Per mRNA) (raises the rate)
   rate = system * function_1
13. r5: Monomer clock proteins (PER) => (nothing)
   rate = system * kcpd * CP
14. r6: 2 Monomer clock proteins (PER) => Dimer form of clock proteins (PER/PER)
   rate = system * ka * CP^2
15. r7: Dimer form of clock proteins (PER/PER) => 2 Monomer clock proteins (PER)
   rate = system * kd * CP2
16. r8: Monomer clock proteins (PER) => (nothing)
   modifier: Dimer form of clock proteins (PER/PER)
   rate = system * function_4_r8
17. r9: Monomer clock proteins (PER) => (nothing)
   rate = system * chk2 * CP

Rules and equations
- IC = TFtot - TF
- function_1 = kcps * M
- function_4_r17 = kp2 * IC / (Jp + CP + 2 * CP2 + 2 * IC) / system
- function_4_r2 = kms * TF^n / (J^n + TF^n) / system
- chk2pulseonoff = chk2pulseactive - (chk2pulseactive_elim_elim + chk2pulseactive_elim)
- function_4_r8 = kp1 * CP / (Jp + CP + 2 * CP2 + 2 * IC) / system
- function_4_r13 = kp2 * CP2 / (Jp + CP + 2 * CP2 + 2 * IC) / system
- function_4_r1 = Dex / system
- CPtot = CP + 2 * CP2 + 2 * IC
- trigOFFtime = trigONtime + IR_pulse_duration
- chk2c = chk2ToggleOnOff * chk2pulseonoff * chk2c_value / IR_pulse_duration
- chk2 = chk2ToggleOnOff * chk2pulseonoff * chk2_value / IR_pulse_duration

Parameters
Dex = 0; ICtot (TFtot) = 1; IR_pulse_duration = 2; J = 0.3; Jp = 0.05; TFtot = 0.5; chk2ToggleOnOff = 1; chk2_value = 0.25; chk2c_value = 0.1; chk2pulseactive = 1; chk2pulseactive_elim = 1; chk2pulseactive_elim_elim = 0
initialValue_CP = 0.039; initialValue_CP2 = 0.088; initialValue_M = 1.35; initialValue_TF = 0.06; ka = 100; kcp2d = 0.0525; kcpd = 0.525; kcps = 0.5; kd = 0.01; kica = 20; kicd = 0.01; kmd = 0.1
kms = 1; kp1 = 10; kp2 = 0.1; n = 2; trigONtime = 4

Initial assignments
- CP = initialValue_CP
- CP2 = initialValue_CP2
- M = initialValue_M
- TF = initialValue_TF

Events
- trigON: when time >= trigONtime, set chk2pulseactive_elim = 0
- trigOFF: when time >= trigOFFtime, set chk2pulseactive_elim_elim = 1

This is hong1 (SBML model, repository ICB-DCM/solverstudy).

Organism: Homo sapiens